SNRNP35 (Homo sapiens): relations recorded in Comparative Toxicogenomics Database
This database curates links between chemicals and genes. Its gene-to-gene pairs are inferred by rule, often only because both genes are linked to the same chemical, so the cited papers may not show a direct effect.

SNRNP35 has its expression controlled by PPARA [PMID 19710929].
SNRNP35 is affected by Selenium [PMID 19244175]; Vitamin E [PMID 19244175]; aflatoxin B1 [PMID 27153756]; amiodarone [PMID 19774075]; aristolochic acid A [PMID 33212167]; benzo[a]pyrene [PMID 30157460]; cadmium atom [PMID 24284285]; copper(II) sulfate [PMID 19549813]; doxorubicin [PMID 29803840]; leflunomide [PMID 28988120]; paracetamol [PMID 21420995, 29067470, 33387578]; perfluorononanoic acid [PMID 32588087]; phenobarbital [PMID 19159669]; pirinixic acid [PMID 19710929]; sunitinib [PMID 31533062]; testosterone enanthate [PMID 17440010]; trichostatin A [PMID 28542535]; urethane [PMID 28818685]; valproic acid [PMID 25979313].